Osteoblast signaling
Bos taurus pathway, WikiPathways WP1074
This pathway was inferred from Homo sapiens pathway WP322 with a 100.0% conversion rate.
Classified as: signaling pathway pertinent to development; signaling pathway; osteoblast

How the pathway is wired:
- Vitmain D leads to TNFSF11
- Vitmain D leads to TNFRSF11B
- TNFSF11 leads to TNFSF11
- TNFRSF11B leads to TNFRSF11B
- PDGFB leads to (PDGFRB, PDGFRA)
- PTH leads to PTH1R
- PTH1R leads to TNFSF11
- PDGFRB leads to TNFRSF11B
- PDGFRB inhibits BGLAP
- Vitmain D leads to BGLAP
- Vitmain D inhibits IBSP
- Vitmain D leads to FGF23
- IBSP leads to IBSP
- FGF23 leads to FGF23
- Na⁺ leads to Na⁺
- Phosphate inhibits COL1A1 (catalysed by SLC17A2)
- PDGF-BB leads to (PDGFRA, PDGFB)
- (PDGFRA, PDGFB) inhibits COL1A1
- PTH1R inhibits COL1A1

Also drawn, without a connecting line: (ITGAV, INTB3 (ITGB3))

Members (14): PTH, TNFRSF11B, TNFSF11, PDGFB, IBSP, PDGFRB, ITGAV, PTH1R, FGF23, COL1A1, ITGB3, PDGFRA, SLC17A2, BGLAP

Compounds: Vitmain D (HMDB0000876), Na⁺ (CHEBI:29101), Phosphate (PubChem-compound 1061)

Diagram labels: PDGF-BB complex; PDGF_Ra/b complex; Osteoblast; Nucleus; avb3 integrin complex